Regulated entity: WWOX
Type: protein
Organism: Homo sapiens
Identifier: Q9NZC7
Protein name: WW domain-containing oxidoreductase

Curated causal relations that act on it:
SRC (Proto-oncogene tyrosine-protein kinase Src) up-regulates WWOX by phosphorylation at Tyr33 (TTKDGWVyYANHTEE).
  Evidence (PMID 15070730; Homo sapiens): The tyrosine kinase, src, phosphorylates wwox at tyrosine 33 in the first ww domain and enhances its binding to p73.

F2RL1 (Proteinase-activated receptor 2) increases the expression of WWOX by transcriptional regulation (indirect).
  Evidence (PMID 21072196; Homo sapiens, HEK-293 cell): PAR-2 activation up-regulated four genes more than 5 fold (DUSP6, WWOX, AREG, SERPINB2) and down-regulated another six genes more than 3 fold (TXNIP, RARG, ITGB4, CTSD, MSC and TM4SF15).